Organism: Corynebacterium glutamicum (strain ATCC 13032 / DSM 20300 / JCM 1318 / BCRC 11384 / CCUG 27702 / LMG 3730 / NBRC 12168 / NCIMB 10025 / NRRL B-2784 / 534)

Sub-pathway: acetyl-CoA from acetate
Step 1 of 2: Acetate kinase, gene ackA (Cgl2752), UniProt P77845, EC 2.7.2.1
  acetate + ATP = acetyl phosphate + ADP [RHEA:11352]
  Cofactors: Mg(2+), Mn(2+)
  Location: Cytoplasm
  Evidence for the pathway: by sequence model
Step 2 of 2: Phosphate acetyltransferase, gene pta (Cgl2753), UniProt P77844, EC 2.3.1.8
  acetyl-CoA + phosphate = acetyl phosphate + CoA [RHEA:19521]
  Location: Cytoplasm

Pathway: acetyl-CoA biosynthesis (metabolic intermediate biosynthesis) in Corynebacterium glutamicum (strain ATCC 13032 / DSM 20300 / JCM 1318 / BCRC 11384 / CCUG 27702 / LMG 3730 / NBRC 12168 / NCIMB 10025 / NRRL B-2784 / 534).
